S-Adenosyl-L-methionine hydrolase
KEGG reaction R00175

Equation:
S-Adenosyl-L-methionine + H2O <=> 5'-Methylthioadenosine + L-Homoserine

Substrate-product pairs:
  S-Adenosyl-L-methionine / 5'-Methylthioadenosine (RC00021)
  S-Adenosyl-L-methionine / L-Homoserine (RC01115)

Cross-references:
  RHEA: 14648
